DNDS
KEGG compound C13706
Also called: 4,4'-Dinitrostilbene-2,2'-disulfonic acid

## Properties
- Formula: C14H10N2O10S2
- Exact mass: 429.9777
- Mol weight: 430.37

## Classification
- Lipids > PK  Polyketides > PK13 Aromatic polyketides > PK1309 Diphenyl ethers, biphenyls, dibenzyls and stilbenes

## Cross-references
- PubChem: 586295
- ChEBI: 34663 36662
- LIPIDMAPS: LMPK13090017
- NIKKAJI: J6.570F
